# E3 ubiquitin-protein ligase LRSAM1
KEGG ortholog K10641
Symbol: LRSAM1
EC: 2.3.2.27

## Diseases
  Charcot-Marie-Tooth disease (H00264)

## Functional classification
  KEGG Orthology (KO) > Brite Hierarchies > Protein families: genetic information processing > Membrane trafficking
  KEGG Orthology (KO) > Brite Hierarchies > Protein families: genetic information processing > Ubiquitin system
  Enzymes > 2. Transferases > 2.3  Acyltransferases > 2.3.2  Aminoacyltransferases > 2.3.2.27  RING-type E3 ubiquitin transferase
  Membrane trafficking > Autophagy > Xenophagy > Other xenophagy associated proteins
  Ubiquitin system > Ubiquitin ligases (E3) > Single Ring-finger type E3 > Other single Ring-finger type E3

## Genes in model organisms
  Homo sapiens (human): LRSAM1
  Mus musculus (house mouse): Lrsam1
  Rattus norvegicus (rat): Lrsam1
  Danio rerio (zebrafish): lrsam1

## References
  Guernsey DL et al. Mutation in the gene encoding ubiquitin ligase LRSAM1 in patients with Charcot-Marie-Tooth disease. PLoS Genet 6:e1001081 (2010) doi:10.1371/journal.pgen.1001081
  Amit I et al. Tal, a Tsg101-specific E3 ubiquitin ligase, regulates receptor endocytosis and retrovirus budding. Genes Dev 18:1737-52 (2004) doi:10.1101/gad.294904
